OR1E1: pathway-derived functional interactions
Reactome functional interaction network. Organism: Homo sapiens.

OR1E1 is functionally linked, without direction, to [same complex, shared input] GNAL, GNB1, GNG13.